Possible Homo sapiens genes, matched automatically to the figure's text: SMAD2, SMAD3, SMAD4, SMAD7
Possible Mus musculus genes, matched automatically to the figure's text: Smad2, Smad3, Smad4, Smad7

Caption: Schematic diagram showing how ASV alleviates silica-induced pulmonary fibrosis by regulating TGF-β1/Smads pathway. ASV, astragaloside IV; TGF-β1, transforming growth factor-β1; TGFβR, transforming growth factor-β receptor; α-SMA, α-smooth muscle actin.
Paper: Astragaloside IV alleviates silica-induced pulmonary fibrosis via inactivation of the TGF-β1/Smad2/3 signaling pathway. Nannan Li, et al. Int J Mol Med. 2021 Mar;47(3):16. PMC7834968, F8
Pathway figure: Schematic diagram showing how ASV alleviates silica-induced pulmonary fibrosis by regulating TGFB1/Smads pathway
